Pathway: Brassinosteroid biosynthesis
KEGG reference pathway map00905
Class: Metabolism > Metabolism of terpenoids and polyketides

Brassinosteroids are a group of plant steroid hormones that regulate growth and development. More than fifty naturally occurring brassinosteroids have been identified in a wide range of plant species. The most abundant and widely occurring brassinosteroids are C28 steroids, and among them brassinolide (BL) is the most biologically active. Plants have multiple pathways for biosynthesis of BL, which are derived from the steroid biosynthetic pathway. Two pathways from campestanol to castasterone (CS), C6 oxidation and the late-C6 oxidation pathways, operate in many plants. Another branching pathway, the early-C22 oxidation pathway, was demonstrated using a brassinosteroid-deficient mutant of Arabidopsis thaliana. Recently, a new shortcut pathway from campesterol to 6-deoxotyphasterol was demonstrated by a functional analysis of cytochrome P450 monooxygenases responsible for brassinosteroid biosynthesis. Thus, at least four pathways are involved in the biosynthesis of CS, and CS is further metabolized to BL by lactonization of the B ring.

Castasterone biosynthesis, plants, campesterol => castasterone (module M00371):
1. Campesterol => 22alpha-Hydroxy-campesterol. Reaction R07445: Campesterol + Oxygen + [Reduced NADPH---hemoprotein reductase] <=> 22alpha-Hydroxy-campesterol + [Oxidized NADPH---hemoprotein reductase] + H2O [EC 1.14.14.178, 1.14.13.-]. Catalysed by steroid 22S-hydroxylase (CYP90B, DWF4, K09587); steroid 22S-hydroxylase (CYP724, D11, K12639). Genes: Arabidopsis DWF4, CYP724A1.
2. 22alpha-Hydroxy-campesterol => (22S)-22-Hydroxycampest-4-en-3-one. Reaction R07446: 22alpha-Hydroxy-campesterol + [Reduced NADPH---hemoprotein reductase] + Oxygen <=> (22S)-22-Hydroxycampest-4-en-3-one + [Oxidized NADPH---hemoprotein reductase] + 2 H2O [EC 1.14.19.79]. Catalysed by 3beta,22alpha-dihydroxysteroid 3-dehydrogenase (CYP90A1, CPD, K09588). Genes: Arabidopsis CPD.
3. (22S)-22-Hydroxycampest-4-en-3-one => 22alpha-Hydroxy-5alpha-campestan-3-one. Reaction R07447: (22S)-22-Hydroxycampest-4-en-3-one + NADPH + H+ <=> 22alpha-Hydroxy-5alpha-campestan-3-one + NADP+ [EC 1.3.1.22]. Catalysed by steroid 5-alpha-reductase (DET2, K09591). Genes: Arabidopsis DET2.
4. 22alpha-Hydroxy-5alpha-campestan-3-one => 3-Dehydro-6-deoxoteasterone. Reaction R07791: 22alpha-Hydroxy-5alpha-campestan-3-one + [Reduced NADPH---hemoprotein reductase] + Oxygen <=> 3-Dehydro-6-deoxoteasterone + [Oxidized NADPH---hemoprotein reductase] + H2O [EC 1.14.14.147]. Catalysed by 3-epi-6-deoxocathasterone 23-monooxygenase (CYP90C1, ROT3, K12637); 3-epi-6-deoxocathasterone 23-monooxygenase (CYP90D1, K12638). Genes: Arabidopsis ROT3, CYP90D1.
5. Reaction R07473: 3-Dehydro-6-deoxoteasterone <=> 6-Deoxotyphasterol.
6. 6-Deoxotyphasterol => 6-Deoxocastasterone. Reaction R07474: 6-Deoxotyphasterol + NADPH + H+ + Oxygen <=> 6-Deoxocastasterone + NADP+ + H2O [EC 1.14.-.-]. Catalysed by typhasterol/6-deoxotyphasterol 2alpha-hydroxylase (CYP92A6, K20623).
7. 6-Deoxocastasterone => 6alpha-Hydroxycastasterone. Reaction R07450: 6-Deoxocastasterone + Oxygen + [Reduced NADPH---hemoprotein reductase] <=> 6alpha-Hydroxycastasterone + H2O + [Oxidized NADPH---hemoprotein reductase] [EC 1.14.14.179, 1.14.-.-]. Catalysed by brassinosteroid 6-oxygenase (CYP85A1, BR6OX1, K09590); brassinosteroid 6-oxygenase / brassinolide synthase (CYP85A2, BR6OX2, K12640); brassinosteroid 6-oxygenase / brassinolide synthase (CYP85A3, K25959). Genes: Arabidopsis BR6OX1, BR6OX2.
8. 6alpha-Hydroxycastasterone => Castasterone. Reaction R07451: 6alpha-Hydroxycastasterone + Oxygen + [Reduced NADPH---hemoprotein reductase] <=> Castasterone + 2 H2O + [Oxidized NADPH---hemoprotein reductase] [EC 1.14.14.179, 1.14.-.-]. Catalysed by brassinosteroid 6-oxygenase (CYP85A1, BR6OX1, K09590); brassinosteroid 6-oxygenase / brassinolide synthase (CYP85A2, BR6OX2, K12640); brassinosteroid 6-oxygenase / brassinolide synthase (CYP85A3, K25959). Genes: Arabidopsis BR6OX1, BR6OX2.

Further reactions:
  Reaction R07427: Campesterol <=> Campest-4-en-3beta-ol.
  Campest-4-en-3beta-ol => Campest-4-en-3-one. Reaction R07428: Campest-4-en-3beta-ol + NAD+ <=> Campest-4-en-3-one + NADH + H+.
  Campest-4-en-3-one => 5alpha-Campestan-3-one. Reaction R07429: Campest-4-en-3-one + NADPH + H+ <=> 5alpha-Campestan-3-one + NADP+ [EC 1.3.1.22]. Catalysed by steroid 5-alpha-reductase (DET2, K09591). Genes: Arabidopsis DET2.
  5alpha-Campestan-3-one => 22alpha-Hydroxy-5alpha-campestan-3-one. Reaction R07453: 5alpha-Campestan-3-one + Oxygen + [Reduced NADPH---hemoprotein reductase] <=> 22alpha-Hydroxy-5alpha-campestan-3-one + [Oxidized NADPH---hemoprotein reductase] + H2O [EC 1.14.14.178, 1.14.13.-]. Catalysed by steroid 22S-hydroxylase (CYP90B, DWF4, K09587); steroid 22S-hydroxylase (CYP724, D11, K12639). Genes: Arabidopsis DWF4, CYP724A1.
  Reaction R07472: 22alpha-Hydroxy-5alpha-campestan-3-one <=> 6-Deoxocathasterone.
  6-Deoxocathasterone => 6-Deoxoteasterone. Reaction R07448: 6-Deoxocathasterone + Oxygen <=> 6-Deoxoteasterone + H2O [EC 1.14.-.-]. Catalysed by 3-epi-6-deoxocathasterone 23-monooxygenase (CYP90C1, ROT3, K12637); 3-epi-6-deoxocathasterone 23-monooxygenase (CYP90D1, K12638). Genes: Arabidopsis ROT3, CYP90D1.
  Reaction R07449: 6-Deoxoteasterone <=> 3-Dehydro-6-deoxoteasterone [EC 1.14.-.-]. Catalysed by steroid 3-oxidase (CYP90D2, D2, K09589).
  3-Dehydro-6-deoxoteasterone => 3-Dehydroteasterone. Reaction R07457: 3-Dehydro-6-deoxoteasterone + 2 Oxygen + 2 [Reduced NADPH---hemoprotein reductase] <=> 3-Dehydroteasterone + 3 H2O + 2 [Oxidized NADPH---hemoprotein reductase] [EC 1.14.14.179]. Catalysed by brassinosteroid 6-oxygenase (CYP85A1, BR6OX1, K09590); brassinosteroid 6-oxygenase / brassinolide synthase (CYP85A2, BR6OX2, K12640). Genes: Arabidopsis BR6OX1, BR6OX2.
  Reaction R07469: 3-Dehydroteasterone <=> Typhasterol.
  Typhasterol => Castasterone. Reaction R07470: Typhasterol + NADPH + H+ + Oxygen <=> Castasterone + NADP+ + H2O [EC 1.14.-.-]. Catalysed by typhasterol/6-deoxotyphasterol 2alpha-hydroxylase (CYP92A6, K20623).
  Castasterone => Brassinolide. Reaction R07471: Castasterone + [Reduced NADPH---hemoprotein reductase] + Oxygen <=> Brassinolide + [Oxidized NADPH---hemoprotein reductase] + 2 H2O [EC 1.14.14.180, 1.14.-.-]. Catalysed by brassinosteroid 6-oxygenase / brassinolide synthase (CYP85A2, BR6OX2, K12640); brassinosteroid 6-oxygenase / brassinolide synthase (CYP85A3, K25959). Genes: Arabidopsis BR6OX2.
  Reaction R09762: Brassinolide <=> 26-Hydroxybrassinolide [EC 1.14.-.-]. Catalysed by PHYB activation tagged suppressor 1 (CYP734A1, BAS1, K15639). Genes: Arabidopsis BAS1.
  Reaction R09761: Castasterone <=> 26-Hydroxycastasterone [EC 1.14.-.-]. Catalysed by PHYB activation tagged suppressor 1 (CYP734A1, BAS1, K15639). Genes: Arabidopsis BAS1.
  Typhasterol => 7-Oxatyphasterol. Reaction R08841: Typhasterol + [Reduced NADPH---hemoprotein reductase] + Oxygen <=> 7-Oxatyphasterol + [Oxidized NADPH---hemoprotein reductase] + 2 H2O [EC 1.14.14.180, 1.14.14.-]. Catalysed by brassinosteroid 6-oxygenase / brassinolide synthase (CYP85A2, BR6OX2, K12640). Genes: Arabidopsis BR6OX2.
  6-Deoxoteasterone => Teasterone. Reaction R07455: 6-Deoxoteasterone + 2 Oxygen + 2 [Reduced NADPH---hemoprotein reductase] <=> Teasterone + 3 H2O + 2 [Oxidized NADPH---hemoprotein reductase] [EC 1.14.14.179]. Catalysed by brassinosteroid 6-oxygenase (CYP85A1, BR6OX1, K09590); brassinosteroid 6-oxygenase / brassinolide synthase (CYP85A2, BR6OX2, K12640). Genes: Arabidopsis BR6OX1, BR6OX2.
  Reaction R07444: Teasterone <=> 3-Dehydroteasterone [EC 1.14.-.-]. Catalysed by steroid 3-oxidase (CYP90D2, D2, K09589).
  Teasterone => 7-Oxateasterone. Reaction R08840: Teasterone + [Reduced NADPH---hemoprotein reductase] + Oxygen <=> 7-Oxateasterone + [Oxidized NADPH---hemoprotein reductase] + 2 H2O [EC 1.14.14.180, 1.14.14.-]. Catalysed by brassinosteroid 6-oxygenase / brassinolide synthase (CYP85A2, BR6OX2, K12640). Genes: Arabidopsis BR6OX2.
  Reaction R08842: 7-Oxateasterone <=> 7-Oxatyphasterol.
  6-Deoxoteasterone <=> 3-Dehydro-6-deoxoteasterone. Reaction R12965: 6-Deoxoteasterone + [Reduced NADPH---hemoprotein reductase] + Oxygen <=> 3-Dehydro-6-deoxoteasterone + [Oxidized NADPH---hemoprotein reductase] + 2 H2O [EC 1.14.19.79]. Catalysed by 3beta,22alpha-dihydroxysteroid 3-dehydrogenase (CYP90A1, CPD, K09588). Genes: Arabidopsis CPD.
  Reaction R07788: 22alpha-Hydroxy-5alpha-campestan-3-one <=> 3-epi-6-Deoxocathasterone.
  3-epi-6-Deoxocathasterone => 6-Deoxotyphasterol. Reaction R07792: 3-epi-6-Deoxocathasterone + [Reduced NADPH---hemoprotein reductase] + Oxygen <=> 6-Deoxotyphasterol + [Oxidized NADPH---hemoprotein reductase] + H2O [EC 1.14.14.147]. Catalysed by 3-epi-6-deoxocathasterone 23-monooxygenase (CYP90C1, ROT3, K12637); 3-epi-6-deoxocathasterone 23-monooxygenase (CYP90D1, K12638). Genes: Arabidopsis ROT3, CYP90D1.
  6-Deoxotyphasterol => Typhasterol. Reaction R07458: 6-Deoxotyphasterol + 2 Oxygen + 2 [Reduced NADPH---hemoprotein reductase] <=> Typhasterol + 3 H2O + 2 [Oxidized NADPH---hemoprotein reductase] [EC 1.14.14.179]. Catalysed by brassinosteroid 6-oxygenase (CYP85A1, BR6OX1, K09590); brassinosteroid 6-oxygenase / brassinolide synthase (CYP85A2, BR6OX2, K12640). Genes: Arabidopsis BR6OX1, BR6OX2.
  Reaction R07466: 5alpha-Campestan-3-one <=> Campestanol.
  Campestanol => 6-Deoxocathasterone. Reaction R07454: Campestanol + Oxygen + [Reduced NADPH---hemoprotein reductase] <=> 6-Deoxocathasterone + [Oxidized NADPH---hemoprotein reductase] + H2O [EC 1.14.14.178, 1.14.13.-]. Catalysed by steroid 22S-hydroxylase (CYP90B, DWF4, K09587); steroid 22S-hydroxylase (CYP724, D11, K12639). Genes: Arabidopsis DWF4, CYP724A1.
  Campestanol => 6alpha-Hydroxycampestanol. Reaction R07467: Campestanol + Oxygen + Reduced acceptor <=> 6alpha-Hydroxycampestanol + H2O + Acceptor.
  Reaction R07468: 6alpha-Hydroxycampestanol <=> 6-Oxocampestanol.
  6-Oxocampestanol => Cathasterone. Reaction R07430: 6-Oxocampestanol + Oxygen + NADPH <=> Cathasterone + NADP+ + H2O [EC 1.14.13.-]. Catalysed by steroid 22S-hydroxylase (CYP90B, DWF4, K09587). Genes: Arabidopsis DWF4.
  Cathasterone => Teasterone. Reaction R07431: Cathasterone + Oxygen + Reduced acceptor <=> Teasterone + H2O + Acceptor [EC 1.14.-.-]. Catalysed by 3-epi-6-deoxocathasterone 23-monooxygenase (CYP90C1, ROT3, K12637); 3-epi-6-deoxocathasterone 23-monooxygenase (CYP90D1, K12638). Genes: Arabidopsis ROT3, CYP90D1.
  Campest-4-en-3-one => (22S)-22-Hydroxycampest-4-en-3-one. Reaction R07452: Campest-4-en-3-one + Oxygen + [Reduced NADPH---hemoprotein reductase] <=> (22S)-22-Hydroxycampest-4-en-3-one + [Oxidized NADPH---hemoprotein reductase] + H2O [EC 1.14.14.178, 1.14.13.-]. Catalysed by steroid 22S-hydroxylase (CYP90B, DWF4, K09587); steroid 22S-hydroxylase (CYP724, D11, K12639). Genes: Arabidopsis DWF4, CYP724A1.
  (22S)-22-Hydroxycampest-4-en-3-one => (22R,23R)-22,23-Dihydroxy-campest-4-en-3-one. Reaction R07787: (22S)-22-Hydroxycampest-4-en-3-one + [Reduced NADPH---hemoprotein reductase] + Oxygen <=> (22R,23R)-22,23-Dihydroxy-campest-4-en-3-one + [Oxidized NADPH---hemoprotein reductase] + H2O [EC 1.14.14.147]. Catalysed by 3-epi-6-deoxocathasterone 23-monooxygenase (CYP90C1, ROT3, K12637); 3-epi-6-deoxocathasterone 23-monooxygenase (CYP90D1, K12638). Genes: Arabidopsis ROT3, CYP90D1.
  Reaction R07790: (22R,23R)-22,23-Dihydroxy-campest-4-en-3-one <=> 3-Dehydro-6-deoxoteasterone.
  22alpha-Hydroxy-campesterol => (22R,23R)-22,23-Dihydroxycampesterol. Reaction R07786: 22alpha-Hydroxy-campesterol + [Reduced NADPH---hemoprotein reductase] + Oxygen <=> (22R,23R)-22,23-Dihydroxycampesterol + [Oxidized NADPH---hemoprotein reductase] + H2O [EC 1.14.14.147]. Catalysed by 3-epi-6-deoxocathasterone 23-monooxygenase (CYP90C1, ROT3, K12637); 3-epi-6-deoxocathasterone 23-monooxygenase (CYP90D1, K12638). Genes: Arabidopsis ROT3, CYP90D1.
  Reaction R07789: (22R,23R)-22,23-Dihydroxycampesterol <=> (22R,23R)-22,23-Dihydroxy-campest-4-en-3-one.

Modules:
  Castasterone biosynthesis, plants, campesterol => castasterone (M00371)

Related pathways:
  Steroid biosynthesis (map00100)

Cross-references:
  GO: 0016132

References:
  Koshiba K and Kamiya Y. [Atarasii Syokubutuhorumon no Kagaku] (In Japanese) Koudansya saientific:199-138 (2002)
  Fukuda H et al. [Shinpan Syokubutuhorumon no Sigunarudentatu] (In Japanese) Syujyunsya:165-186 (2004)
  Shimada Y et al. Organ-specific expression of brassinosteroid-biosynthetic genes and distribution of endogenous brassinosteroids in Arabidopsis. Plant Physiol 131:287-97 (2003) doi:10.1104/pp.013029
  Choe and S. Brassinosteroid biosynthesis and inactivation. Physiol Plant 126:539-548 (2006) doi:10.1111/j.1399-3054.2006.00681.x
  Ohnishi T et al. C-23 hydroxylation by Arabidopsis CYP90C1 and CYP90D1 reveals a novel shortcut in brassinosteroid biosynthesis. Plant Cell 18:3275-88 (2006) doi:10.1105/tpc.106.045443
  Bishop GJ. Refining the plant steroid hormone biosynthesis pathway. Trends Plant Sci 12:377-80 (2007) doi:10.1016/j.tplants.2007.07.001
  Nomura T et al. The last reaction producing brassinolide is catalyzed by cytochrome P-450s, CYP85A3 in tomato and CYP85A2 in Arabidopsis. J Biol Chem 280:17873-9 (2005) doi:10.1074/jbc.M414592200
  Katsumata T et al. Arabidopsis CYP85A2 catalyzes lactonization reactions in the biosynthesis of 2-deoxy-7-oxalactone brassinosteroids. Biosci Biotechnol Biochem 72:2110-7 (2008) doi:10.1271/bbb.80192
  Tanabe S et al. A novel cytochrome P450 is implicated in brassinosteroid biosynthesis via the characterization of a rice dwarf mutant, dwarf11, with reduced seed length. Plant Cell 17:776-90 (2005) doi:10.1105/tpc.104.024950
  Hong Z et al. A rice brassinosteroid-deficient mutant, ebisu dwarf (d2), is caused by a loss of function of a new member of cytochrome P450. Plant Cell 15:2900-10 (2003) doi:10.1105/tpc.014712
  PubMed ids linked to this entry: 12529536, 14615594, 15705958, 15710611, 17138693, 17693126, 18685225
